Pathway figure: Diverse Roles of NETosis in the Pathogenesis of Lupus
Paper: Diverse Roles of NETosis in the Pathogenesis of Lupus. Meiying Wang, et al. Front Immunol. 2022;13:895216. PMC9170953, F3

Caption: NET formation in X-linked chronic granulomatous disease (CGD) pathway, which is independent of NADPH oxidase.
